imatinib methanesulfonate
Type: chemical
Organism: Homo sapiens
Identifier: CHEBI:31690

Targets:
imatinib methanesulfonate (chemical) down-regulates ABL1 by chemical inhibition. Other
imatinib methanesulfonate (chemical) down-regulates the activity of BCR-ABL (fusion protein) by chemical inhibition. PMID 15206509
imatinib methanesulfonate (chemical) down-regulates KIT by chemical inhibition. Other